Organism: Homo sapiens

Regulation collected from pathway and interaction resources:
- CREB1 (Cyclic AMP-responsive element-binding protein 1) activates [this gene product] [SPIKE; PMID 20864035]
- MYC (Myc proto-oncogene protein) activates [this gene product] [SPIKE; PMID 17093053]
- Binding partners, no direction known: CUBN [HINT, IntAct, KEGG; PMID 30523278]

Intercellular roles and location: cell surface, cell surface ligand, intracellular, plasma membrane, plasma membrane transmembrane, receptor, secreted, transmembrane, transmembrane predicted

Target: AMN
Identifier: Q9BXJ7
Protein name: Protein amnionless